Rpl7a: innate immunity interactions
Curated in InnateDB. Organism: Mus musculus.

Eed interacts with Rpl7a (physical association). coimmunoprecipitation, stem cell, embryo, PMID 24457600; affinity chromatography technology, PMID 24457600